Organism: Shewanella sp W3-18-1
Source: RegPrecise 3
Regulator type: RNA regulatory element
Size: 1 genes in 1 operons
Method: comparative genomics reconstruction; positions are relative to the first gene's start codon

Regulated operons:
Operon ykkC
  Element: GGCTTAGGGACGACC... at -65 (score 44.3)
  ykkC (Sputw3181_2303): Quaternary ammonium compound-resistance protein sugE

Regulon: mini-ykkC regulon
Biological process: Multidrug resistance
Regulator family: RF01068
Regulog: mini-ykkC - Shewanellaceae
